Ligand: SLC18A1+TPH2
Organism: Homo sapiens

Receptors in cell-cell communication lists:
1. HTR1A (5-hydroxytryptamine receptor 1A): listed by OmniPath ligrecextra; PMID 23328530
2. HTR1B (5-hydroxytryptamine receptor 1B): listed by OmniPath ligrecextra; PMID 23328530
3. HTR1D (5-hydroxytryptamine receptor 1D): listed by OmniPath ligrecextra; PMID 23328530
4. HTR1E (5-hydroxytryptamine receptor 1E): listed by OmniPath ligrecextra; PMID 23328530
5. HTR1F (5-hydroxytryptamine receptor 1F): listed by OmniPath ligrecextra; PMID 23328530
6. HTR2A (5-hydroxytryptamine receptor 2A): listed by OmniPath ligrecextra; PMID 23328530
7. HTR2B (5-hydroxytryptamine receptor 2B): listed by OmniPath ligrecextra; PMID 23328530
8. HTR2C (5-hydroxytryptamine receptor 2C): listed by OmniPath ligrecextra; PMID 23328530
9. HTR3A+HTR3B+HTR3C+HTR3D: listed by OmniPath ligrecextra
10. HTR4 (5-hydroxytryptamine receptor 4): listed by OmniPath ligrecextra; PMID 23328530
11. HTR5A (5-hydroxytryptamine receptor 5A): listed by OmniPath ligrecextra; PMID 23328530
12. HTR6 (5-hydroxytryptamine receptor 6): listed by OmniPath ligrecextra; PMID 23328530
13. HTR7 (5-hydroxytryptamine receptor 7): listed by OmniPath ligrecextra; PMID 23328530